# HPr

Organism: Staphylococcus aureus
Source: iPTMnet
Note: the organism is that of the substrates

Substrates (phosphorylation sites) (2):
- mtlF: H56 (UniProt); PMID 3064811
- lacF: H78 (UniProt); PMID 1881873
